Fatty acid biosynthesis in Rickettsia helvetica
Subsystem of Lesiczka2024 - Genome-scale metabolic model of Rickettsia helvetica (BioModels MODEL2404170002), a genome-scale metabolic model of Rickettsia helvetica. It holds 3 reactions and 4 genes.
The model assigns no subsystems; reactions are grouped by the KEGG pathway of their KEGG reaction, so a group may be only a fragment of its pathway.

1. 3-hydroxyacyl-[acyl-carrier-protein] dehydratase (n-C8:0), EC 2.3.1.-, 2.3.1.85, 2.3.1.86, 4.2.1.58, 4.2.1.59, 4.2.1.61
   (R)-3-Hydroxyoctanoyl-[acyl-carrier protein] -> H2O + Trans-Oct-2-enoyl-[acyl-carrier protein]  (cytosol)
   Genes: Ir9_Rh_00524

2. Acetyl-CoA carboxylase, EC 6.4.1.2
   Acetyl-CoA + ATP + Bicarbonate -> ADP + H+ + Malonyl CoA + Phosphate  (cytosol)
   Genes: Ir9_Rh_01315

3. Malonyl-CoA-ACP transacylase, EC 2.3.1.-, 2.3.1.0, 2.3.1.39, 2.3.1.85, 2.3.1.86
   Acyl carrier protein + Malonyl CoA <-> CoA + Malonyl-[acyl-carrier protein]  (cytosol)
   Genes: Ir9_Rh_00242 or Ir9_Rh_00300

Genes: Ir9_Rh_00524, Ir9_Rh_01315, Ir9_Rh_00242, Ir9_Rh_00300